Transcription factor: THRB (thyroid hormone receptor beta)
Species: Homo sapiens
Database: OmniPath curated transcription factor targets

Targets, with the resources that list them (10):
- WNT4 (Wnt family member 4): KEGG
- POR (cytochrome p450 oxidoreductase): CollecTRI, DoRothEA, DoRothEA-A, ExTRI, HTRI, HTRIdb, TRRUST; PMID 21393444, 9224811
- DSC1 (desmocollin 1): KEGG
- GATA4 (GATA binding protein 4): KEGG
- RCAN1 (regulator of calcineurin 1): KEGG
- TRH (thyrotropin releasing hormone): CollecTRI, ExTRI, GEREDB, PAZAR, TFactS; PMID 11306605, 12089358, 1480171, 16930836, 16936638, 8837332, 9312095, 9605924 and 4 more
- PLB1 (phospholipase B1): KEGG
- SETD2 (SET domain containing 2, histone lysine methyltransferase): KEGG
- CGA (glycoprotein hormones, alpha polypeptide): CollecTRI, DoRothEA, DoRothEA-A, ExTRI, HTRI, HTRIdb, NTNU.Curated, TRRUST; PMID 2480596, 9605924, 9709914
- RCN1 (reticulocalbin 1): KEGG
